Organism: Penicillium palitans NRRL 2033
Core enzymes: PKS-NRPS, PT (DMATS)

Genes, in cluster order
- speA (WGH00044.1): polyketide synthase-nonribosomal peptide synthetase SpeA
- speB (WGH00045.1): DMATS-type prenyltransferase SpeB
- speC (WGH00046.1): FAD-linked oxidoreductase SpeC
- speD (WGH00047.1): cytochrome P450 monooxygenase SpeD
- speE (WGH00048.1): methyltransferase SpeE
- speF (WGH00049.1): major facilitator superfamily transporter SpeF

References: PMID 37043818, doi:10.1021/acs.jnatprod.3c00155

The cluster makes speradine F (FunBGCs FBGC00650).